Reaction: 10 1,2-Diacyl-sn-glycerol (MNXM1091588) + Nonadecan-1-ol-CoA (MNXM1093435) + Pentadecanoyl-CoA (MNXM1093933) + hexacosanoyl-CoA (MNXM1103880) + eicosanoyl-CoA (MNXM1103962) + 3 octadecanoyl-CoA (MNXM1104352) + 2 hexadecanoyl-CoA (MNXM1106160) = 10 Triacylglycerol (MNXM1094237) + 10 CoA (MNXM727276)
Not balanced or not checked.
Compounds:
- 1,2-Diacyl-sn-glycerol (MNXM1091588; biggM:12dgr_TB)
- Nonadecan-1-ol-CoA (MNXM1093435; biggM:nodcoa)
- Pentadecanoyl-CoA (MNXM1093933; biggM:pentdcoa)
- hexacosanoyl-CoA (MNXM1103880; chebi:64868), C47H82N7O17P3S, charge -4, SMILES CCCCCCCCCCCCCCCCCCCCCCCCCC(=O)SCCNC(=O)CCNC(=O)[C@H](O)C(C)(C)COP(=O)([O-])OP(=O)([O-])OC[C@H]1O[C@@H](N2C=NC3=C2N=CN=C3N)[C@H](O)[C@@H]1OP(=O)([O-])[O-]
- eicosanoyl-CoA (MNXM1103962; chebi:57380), C41H70N7O17P3S, charge -4, SMILES CCCCCCCCCCCCCCCCCCCC(=O)SCCNC(=O)CCNC(=O)[C@H](O)C(C)(C)COP(=O)([O-])OP(=O)([O-])OC[C@H]1O[C@@H](N2C=NC3=C2N=CN=C3N)[C@H](O)[C@@H]1OP(=O)([O-])[O-]
- octadecanoyl-CoA (MNXM1104352; chebi:57394), C39H66N7O17P3S, charge -4, SMILES CCCCCCCCCCCCCCCCCC(=O)SCCNC(=O)CCNC(=O)[C@H](O)C(C)(C)COP(=O)([O-])OP(=O)([O-])OC[C@H]1O[C@@H](N2C=NC3=C2N=CN=C3N)[C@H](O)[C@@H]1OP(=O)([O-])[O-]
- hexadecanoyl-CoA (MNXM1106160; chebi:57379), C37H62N7O17P3S, charge -4, SMILES CCCCCCCCCCCCCCCC(=O)SCCNC(=O)CCNC(=O)[C@H](O)C(C)(C)COP(=O)([O-])OP(=O)([O-])OC[C@H]1O[C@@H](N2C=NC3=C2N=CN=C3N)[C@H](O)[C@@H]1OP(=O)([O-])[O-]
- Triacylglycerol (MNXM1094237; biggM:tag_TB)
- CoA (MNXM727276; chebi:57287), C21H32N7O16P3S, charge -4, SMILES CC(C)(COP(=O)([O-])OP(=O)([O-])OC[C@H]1O[C@@H](N2C=NC3=C2N=CN=C3N)[C@H](O)[C@@H]1OP(=O)([O-])[O-])[C@@H](O)C(=O)NCCC(=O)NCCS

The same reaction in each source database:
- BiGG: 10 Coenzyme A + 10 Triacylglycerol = 2 Palmitoyl-CoA (n-C16:0CoA) + 3 Stearoyl-CoA (n-C18:0CoA) + Hexacosanoyl CoA  n C260CoA  C47H82N7O17P3S + Arachidyl coenzyme A + Nonadecan-1-ol-CoA + Pentadecanoyl-CoA + 10 1,2-Diacyl-sn-glycerol

Names: MNXR87026

Source identifiers: BiGG TAG
MetaNetX MNXR162809
